Aromatic Acid Breakdown in Escherichia coli 55989
Subsystem of iEC55989_1330, a genome-scale metabolic model of Escherichia coli 55989. It holds 12 reactions and 12 genes.

1. Phenylacetyl CoA thioesterase
   3 5 Dihydroxyphenylacetyl CoA + H2O → 3 5 Dihydroxyphenylacetic acid + CoA  (cytosol)
   Genes: paaI

2. Phenylacetyl CoA thioesterase, EC 3.1.2.23, 3.1.2.-, 3.1.2.20
   H2O + Phenylacetyl-CoA → CoA + Phenylacetic acid  (cytosol)
   Genes: paaI

3. Aldehyde dehydrogenase  4 hydroxy 3 nitrophenylacetaldehyde  NAD
   4 Hydroxy 3 Nitro Phenylacetaldehyde + H2O + NAD+ → 4 Hydroxy 3 Nitro Phenylacetic acid + 2 H+ + NADH  (cytosol)
   Genes: feaB

4. Phenylacetyl CoA thioesterase, EC 3.1.2.20
   H2O + 4 Hydroxyphenylacetyl CoA → 4-Hydroxyphenylacetate + CoA  (cytosol)
   Genes: paaI

5. Phenylacetyl CoA thioesterase
   2 Hydroxyphenylacetyl CoA + H2O → 2-Hydroxyphenylacetate + CoA  (cytosol)
   Genes: paaI

6. 3 Nitrotyramine oxygen oxidoreductase deaminating  flavin containing   periplasm
   3 Nitrotyramine + H2O + O2 → 4 Hydroxy 3 Nitro Phenylacetaldehyde + Hydrogen peroxide + Ammonium  (periplasm)
   Genes: tynA

7. Phenylacetyl CoA thioesterase
   3 4 Dihydroxyphenylacetyl CoA + H2O → 3,4-Dihydroxyphenylacetaldehyde + CoA  (cytosol)
   Genes: paaI

8. Aldehyde dehydrogenase  3 4 dihydroxyphenylacetaldehyde  NAD, EC 1.2.1.5, 1.2.1.29, 1.2.1.3
   3,4-Dihydroxyphenylacetaldehyde + H2O + NAD+ → 3-4-Dihydroxyphenylacetate + 2 H+ + NADH  (cytosol)
   Genes: feaB

9. Aldehyde dehydrogenase  4 hydroxyphenylacetaldehyde  NAD, EC 1.2.1.53
   4-Hydroxyphenylacetaldehyde + H2O + NAD+ → 4-Hydroxyphenylacetate + 2 H+ + NADH  (cytosol)
   Genes: feaB

10. Phenylacetyl CoA thioesterase, EC 3.1.2.23, 3.1.2.20
   3 Hydroxyphenylacetyl CoA + H2O → 3 Hydroxyphenylacetic acid + CoA  (cytosol)
   Genes: paaI

11. Phenylacetyl CoA oxygenase/reductase
   Hydrogen + O2 + Phenylacetyl-CoA → 2 3 Dihydroxy 2 3 dihydrophenylacetyl CoA  (cytosol)
   Genes: (paaA and paaB and paaC and paaD and paaJ) or (paaA and paaB and paaC and paaD)

12. Phenylacetic acid transport via outer membrane porin
   Phenylacetic acid [extracellular space] ⇌ Phenylacetic acid [periplasm]
   Genes: phoE or ompF or ompN or ompC